sdc3 (ZFIN:ZDB-GENE-030131-9021)
Organism: Danio rerio
Type: Gene Ontology causal activity model

Annotated activities:
- sdc3 acts causally upstream of or within epiboly involved in gastrulation with mouth forming second [mutant phenotype: PMID 22399807]